Complex: Per1-Nono-Wdr5 complex
Species: Rattus norvegicus
Database: CORUM
Description: The results suggest that NONO probably operates antagonistically to PER proteins in mammalian cells, and that it is essential to normal circadian rhythmicity in mammals and in Drosophila.
Functions: negative regulation of transcription, DNA-templated; ultradian rhythm; rhythmic process
Purification: anti tag coimmunoprecipitation
Reference: PMID 15860628

Subunits (3):
- Nono (non-POU domain containing, octamer-binding): Non-POU domain-containing octamer-binding protein 
- Per1 (period circadian regulator 1): Period circadian protein homolog 1
- Wdr5 (WD repeat domain 5): WD repeat-containing protein 5
